Organism: Homo sapiens
Source: CORUM
Cell line: HCT 116 cells
Purification: coimmunoprecipitation
Reference: PMID 27470268

Subunits (3):
- CDX2 (caudal type homeobox 2): Homeobox protein CDX-2
- FBXW7 (F-box and WD repeat domain containing 7): F-box/WD repeat-containing protein 7
- GSK3B (glycogen synthase kinase 3 beta): Glycogen synthase kinase-3 beta

Complex: FBXW7-CDX2-GSK3B complex
Fbw7 targets CDX2 for ubiquitin-mediated proteasome degradation in a GSK3-beta-dependent manner. GSK3-beta, a serine/threonine kinase, may phosphorylate CDX2 in its CPD (Cdc4-phosphodegron) motifs leading to its degradation by Fbw7.
Functions: ubiquitin-dependent protein catabolic process; SCF-dependent proteasomal ubiquitin-dependent protein catabolic process
Disease: The deregulated expression of CDX2 is often observed in colon cancers.
